Automatic matches of the figure's words to Homo sapiens gene names (unchecked): BCL2, BAX, BAD, APAF1, FAS, FADD, CDK1, CDK2, CDK6, CDK4
Automatic matches of the figure's words to Mus musculus gene names (unchecked): Bcl2, Bc1, Bax, Bad, Apaf1, Fas, Fadd, Cdk1, Cdk2, Cdk6, Cdk4

Caption: Apoptosis and cell cycle arrest. The five bioactive compounds show a range of immunomodulatory activities towards apoptosis and the cell cycle. Their effects on significant pathways include regulation of cell survival and cell cycle progression. These bioactive compounds are shown as coloured circles and are indicated alongside their respective molecular targets (Blue: Apigenin, Yellow: Quercetin, Orange: Oleanolic acid, Green: Betulinic acid, Grey: β-Sitosterol). The bold red arrows indicate the downregulation of respective pathways, and bold green arrows indicate the upregulation of the particular pathway. The entities of bold square boxes represent different signaling molecules/complexes. The entities of dotted square boxes represent different receptors for signaling pathways. The entities of circle boxes represent the inducers/activators of the particular pathways. → represents direct activation and ⊣ represents inhibition.
Paper: Immunomodulatory Effects of a Concoction of Natural Bioactive Compounds—Mechanistic Insights. Vani Gangwar, et al. Biomedicines. 2021 Nov;9(11):1522. PMC8615223, F5
Pathway figure: Immunomodulatory Effects of a Concoction of Natural Bioactive Compounds—Mechanistic Insights
